Ceftazidime
Danio rerio, Comparative Toxicogenomics Database, MeSH D002442

Effects on cell and tissue processes:
- Ceftazidime results in increased negative regulation of heart rate, in Heart (PMID 29596928)
- Ceftazidime results in decreased regulation of heart looping, in Heart (PMID 29596928)
